Organism: Homo sapiens

Regulation collected from pathway and interaction resources:
- MAPK8 (Mitogen-activated protein kinase 8) activates [this gene product] [PhosphoSite, REACH, SIGNOR, Sparser, iPTMnet; PMID 18046461, 29166604]
- Phosphorylation at Ser135 by MAPK8 [PhosphoSite, REACH, SIGNOR, Sparser; PMID 29166604, 18046461]
- Binding partners, no direction known: SGTA [HPRD, HuRI, IntAct, SPIKE; PMID 16189514, 25416956, 32296183]; STX4 [HPRD, SPIKE; PMID 10397765, 16189514]; SYNCRIP [HPRD, SPIKE; PMID 10734137, 16189514]

Intercellular roles and location: intracellular, transmembrane, transmembrane predicted

Target: SYT4
Identifier: Q9H2B2
Protein name: Synaptotagmin-4